MNXR165611: (1->4)-alpha-D-glucan 1-alpha-D-glucosylmutase

Reaction: 4-[(1->4)-alpha-D-glucosyl](n-1)-D-glucose = 1-[(1->4)-alpha-D-glucosyl](n-1)-alpha-D-glucose
Not balanced or not checked.
Compounds:
- 4-[(1->4)-alpha-D-glucosyl](n-1)-D-glucose (MNXM1088931; rheaP:14708)
- 1-[(1->4)-alpha-D-glucosyl](n-1)-alpha-D-glucose (MNXM1088932; rheaP:14709)
EC numbers: 5.4.99.15 ((1->4)-alpha-D-glucan 1-alpha-D-glucosylmutase)

The same reaction in each source database:
- Rhea 13621: 4-[(1->4)-alpha-D-glucosyl](n-1)-D-glucose = 1-[(1->4)-alpha-D-glucosyl](n-1)-alpha-D-glucose
